MNXR201447: reaction in the MetaNetX namespace

Reaction: CoA + a carboxylate = an acyl-CoA + H2O
Not balanced or not checked.
Compounds:
- CoA (MNXM727276; chebi:57287), C21H32N7O16P3S, charge -4, SMILES CC(C)(COP(=O)([O-])OP(=O)([O-])OC[C@H]1O[C@@H](N2C=NC3=C2N=CN=C3N)[C@H](O)[C@@H]1OP(=O)([O-])[O-])[C@@H](O)C(=O)NCCC(=O)NCCS
- a carboxylate (MNXM739611; chebi:29067), CO2*, charge -1, SMILES [*]C(=O)[O-]
- an acyl-CoA (MNXM729257; chebi:58342), C22H31N7O17P3S*, charge -4, SMILES [*]C(=O)SCCNC(=O)CCNC(=O)[C@H](O)C(C)(C)COP(=O)([O-])OP(=O)([O-])OC[C@H]1O[C@@H](N2C=NC3=C2N=CN=C3N)[C@H](O)[C@@H]1OP(=O)([O-])[O-]
- H2O (WATER; mnx:WATER), H2O, charge 0, SMILES [H]O[H]

The same reaction in each source database:
- Rhea 70423: an acyl-CoA + H2O = a carboxylate + CoA + H(+)
